Polyterpenoid Biosynthesis (MetaCyc pathway class)

ModelSEED biochemistry holds 2 reactions in this class.

Broader classes: Terpenoid Biosynthesis; Secondary Metabolite Biosynthesis

Reactions placed directly in the class:
Isopentenyldiphosphate + Farnesyldiphosphate => PPi + trans,trans,cis-Geranylgeranyl diphosphate
  Farnesyl diphosphate:Isopentenyl diphosphate farnesyl cistransferase, rxn03843; EC 2.5.1.-
Isopentenyldiphosphate => PPi
  rubber allyltransferase, rxn17638; EC 2.5.1.-, 2.5.1.20